Reaction: 1,2-Diacyl-sn-glycerol(18:1(9Z)/20:5(5Z,8Z,11Z,14Z,17Z)) (MNXM1091549) + phosphate (MNXM9) = 1-9-octadecenoyl-2-5,8,11,14,17-eicosapentaenoyl-sn-glycerol-3-phosphate (MNXM1093559) + H2O (WATER)
Not balanced or not checked.
Compounds:
- 1,2-Diacyl-sn-glycerol(18:1(9Z)/20:5(5Z,8Z,11Z,14Z,17Z)) (MNXM1091549; biggM:12dgr1819Z205n3)
- phosphate (MNXM9; chebi:43474), HO4P, charge -2, SMILES [H]OP(=O)([O-])[O-]
- 1-9-octadecenoyl-2-5,8,11,14,17-eicosapentaenoyl-sn-glycerol-3-phosphate (MNXM1093559; biggM:pa1819Z205n3)
- H2O (WATER; mnx:WATER), H2O, charge 0, SMILES [H]O[H]

The same reaction in each source database:
- BiGG: Phosphate + 1,2-Diacyl-sn-glycerol(18:1(9Z)/20:5(5Z,8Z,11Z,14Z,17Z)) = H2O H2O + 1-9-octadecenoyl-2-5,8,11,14,17-eicosapentaenoyl-sn-glycerol-3-phosphate

Names: Phosphatidate phosphatase (18:1(9Z)/20:5(5Z,8Z,11Z,14Z,17Z))

Source identifiers: BiGG PAPA_OLE_EPA_c
MetaNetX MNXR160283
